Ortholog: uncharacterized protein
KEGG ortholog K09968

[Functional classification]
KEGG Orthology (KO) > Not Included in Pathway or Brite > Poorly characterized > Function unknown

[Cross-references]
COG: COG3680
